Text mining of the figure suggests these Homo sapiens genes: DPM1, DPAGT1

Caption: Mapping of predicted Giardia enzymes onto the eukaryotic synthetic pathway for dolichol phosphate (Dol-P). Orthologs to Saccharomyces enzymes, which are present in Giardia (e.g. Rer2/Srt1, Alg7 and Dpm1) are marked in red. Saccharomyces Sec59, which appears to be absent in Giardia, is marked in orange. Enzymes that have not been molecularly characterized and so are not identified by searches with BLASTP (e.g. Dedol saturase) are marked in gray. Two alternative pathways for Dol-P synthesis in Giardia, which are tested by experimentation here, are the conversion of Dedol-P to Dol-P (marked in green) and use of Dedol-P rather than Dol-P for synthesis of N-glycans and GPI anchors (marked in blue)
Paper: Molecular characterization of the cis-prenyltransferase of Giardia lamblia. Kariona A Grabińska, et al. Glycobiology. 2010 Jul;20(7):824-832. PMC2900897, F1
Pathway figure: Mapping of predicted Giardia enzymes onto the eukaryotic synthetic pathway for dolichol phosphate (Dol-P)
